autism susceptibility gene 2 protein
KEGG ortholog K23214
Symbol: AUTS2

Pathways:
- Polycomb repressive complex (map03083)

Diseases:
- Autosomal dominant intellectual developmental disorder (H00773)

Functional classification:
- KEGG Orthology (KO) > Brite Hierarchies > Protein families: genetic information processing > Chromosome and associated proteins
- Chromosome and associated proteins > Eukaryotic type > Histone modification proteins > Polycomb repressive complex (PRC) and associated proteins > Noncanonical PRC1 (PRC1.3/1.5)

Genes in model organisms:
- Homo sapiens (human): AUTS2
- Mus musculus (house mouse): Auts2
- Rattus norvegicus (rat): Auts2
- Danio rerio (zebrafish): auts2b, auts2a

References:
- Sultana R et al. Identification of a novel gene on chromosome 7q11.2 interrupted by a translocation breakpoint in a pair of autistic twins. Genomics 80:129-34 (2002) doi:10.1006/geno.2002.6810
